# (Gal)2 (Glc)1 (GlcNAc)1 (LFuc)1 (Neu5Ac)1 (Cer)1
KEGG glycan G05195

[Properties]
Mass: 1127 (Cer)
Composition: (Gal)2 (Glc)1 (GlcNAc)1 (LFuc)1 (Neu5Ac)1 (Cer)1

[Cross-references]
CCSD
GlyTouCan: G42256GD
JCGGDB: JCGG-STR001325
LipidBank: GSG3062
